Ortholog: extracellular matrix protein
KEGG ortholog K20951
Symbol: bap1

Pathways
- Biofilm formation - Vibrio cholerae (map05111)

References
- Moorthy S and Watnick PI. Identification of novel stage-specific genetic requirements through whole genome transcription profiling of Vibrio cholerae biofilm development. Mol Microbiol 57:1623-35 (2005) doi:10.1111/j.1365-2958.2005.04797.x
